Pathway figure: Metabolic pathway of naproxen []
Paper: Linking Aromatic Hydroxy Metabolic Functionalization of Drug Molecules to Structure and Pharmacologic Activity. Babiker M. El-Haj, et al. Molecules. 2018 Sep;23(9):2119. PMC6225321, F14
Text mining of the figure suggests these Homo sapiens genes: UGT2B7, CYP3A4
